# Type IIIH glycolipid
KEGG compound C22475
Also called: Fuc-alpha1->2Gal-beta1->3GalNAc-alpha1->3(Fuc-alpha1->2)Gal-beta1->4GlcNAc-beta1->3Gal-beta1->4Glc-beta1->1'Cer

## Properties
* Formula: C71H122N3O41R

## Pathways
* Glycosphingolipid biosynthesis - lacto and neolacto series (map00601)
* Metabolic pathways (map01100)

## Networks
* Blood group carbohydrate antigen biosynthesis (nt06035)

## Comment
* Same as: G00058

## Cross-references
* PubChem: 497619834
